Caption: GlnR-mediated regulation of SCFAs assimilation revealed a tight connection of carbon and nitrogen metabolism in M. smegmatis. high concn., high concentration; low concn., low concentration; cycle with brown line: TCA cycle; cycle with yellow line: Methylcitrate cycle; cycle with pink line: Methylmalonyl CoA pathway; OAA, oxaloacetate; 2MC, 2 methylcitrate; MMI-CoA, Methylmalonyl-CoA; PDIM, phthiocerol dimycocerosate.
Paper: GlnR-Mediated Regulation of Short-Chain Fatty Acid Assimilation in Mycobacterium smegmatis. Xin-Xin Liu, et al. Front Microbiol. 2018;9:1311. PMC6023979, F7
Pathway figure: GlnR-mediated regulation of SCFAs assimilation revealed a tight connection of carbon and nitrogen metabolism in M
